# braintumor
Organism: Homo sapiens
Source: CSPA celltype, cell type

Members (63):
AHSG, APOH, ATP1B2, BGN, BSG, BTD, C4A, CADM1, CANX, CD44, CDSN, CFH, CGN, CLU, COL14A1, COL6A2, COL6A3, CSPG4, CYBB, DCN, DMTF1, EEF1A1, ELANE, FGB, FLNA, FN1, GOLM1, HLA-DPA1, HP, HPX, HSPA8, HYOU1, ICAM1, IGFBP3, IGHA1, IGHG2, ITGA5, ITGAV, ITGB2, ITIH2, KNG1, L1CAM, LAMA4, LAMB1, LAMC1, LGALS3BP, M6PR, MCAM, MMRN1, MSR1
MYH9, NCAM1, SCARB2, SERPINA3, SIGLEC1, SUN2, SYPL1, TIMP1, TNC, VCAN, VIM, VTN, WDR13